EC 7.5.2.14: ABC-type homopolymeric O-antigen exporter

Reaction catalysed:
- ATP + a lipid-linked O antigencytosol + H2O = ADP + phosphate + a lipid-linked O antigenperiplasm
Comments:
- Unlike heteropolymeric O antigens, which are polymerized in the periplasm by EC 2.4.99.27, homopolymeric O antigens are polymerized inside the cytoplasm by a progressive transfer of sugar monomers to a growing chain attached to a polyprenyl diphosphate membrane anchor.
- When the chain reaches its full length it is transported across the cytoplasmic membrane by this ABC-type transporter, which consists of an ATP-binding subunit (Wzt) and an integral membrane protein (Wzm).
- Wzm proteins are poorly conserved in their primary sequence.
- Once in the periplasm, the O antigen is ligated to the lipid A-core complex by EC 2.4.99.26.
Class: Translocases (EC 7.-.-.-) > Catalysing the translocation carbohydrates and their derivatives (EC 7.5.-.-) > Linked to the hydrolysis of a nucleoside triphosphate (EC 7.5.2.-)
